Pathway figure: Tocopherol biosynthesis in plants
Paper: The Role of Homogentisate Phytyltransferase and Other Tocopherol Pathway Enzymes in the Regulation of Tocopherol Synthesis during Abiotic Stress. Eva Collakova, et al. Plant Physiol. 2003 Oct;133(2):930-940. PMC219066, F1
Candidate Homo sapiens genes, from OCR of the figure and alias matching: GGPS1, HPPD, KIN, HPT

Caption: Tocopherol biosynthesis in plants. Dashed arrows represent multiple steps. Enzymes are indicated in circles: HPT; TAT; PD, prephenate dehydrogenase; HPPD; HGAD; GGDR; GGPS1; KIN, unspecified kinase; CHLase, chlorophyllase; MPBQ MT; TC; γ-TMT.
